Ssrp1 (MGI:MGI:107912)
Organism: Mus musculus
Type: Gene Ontology causal activity model

Annotated activities:
- Ssrp1 has chromatin binding [direct assay: PMID 22252316]